Organism: Arabidopsis thaliana
Assembly: Heterotetramer

Components:
jasmonates (CHEBI:24937), 1 copy
zinc(2+) (CHEBI:29105), 3 copies
COI1 (Coronatine-insensitive protein 1, UniProt O04197), 1 copy
RBX1A (RING-box protein 1a, UniProt Q940X7), 1 copy
ASK3 (SKP1-like protein 3, UniProt Q9SL93), 1 copy
CUL2 (Cullin-2, UniProt Q9SRZ0), 1 copy

EC: 2.3.2.27
Evidence: biological system reconstruction evidence based on inference from background scientific knowledge used in manual assertion (ECO:0005547)
References: PMID 20927106, PMID 21554755

Complex: SCF(COI1) ubiquitin ligase complex, variant CUL2-RBX1A-ASK3
Complex Portal accession: CPX-1473
Also called: Cullin-RING ubiquitin Ligase 1 complex; Cullin-Really Interesting New Gene E3 Ligase 1; Cullin-RING E3 ubiquitin ligase 1; SCF-COI1 ubiquitin-ligase complex; CRL1 complex; Cullin-RING Ligase 1 complex

SCF(COI1) is a member of the SCF (Skp1-Cullin-F-box) E3 ubiquitin ligase family, which catalyse the last step of ubiquitination cascade, promoting transfer of ubiquitin from an E2 enzyme to form a covalent bond with a substrate lysine. It perceives jasmonate signal and degrades Jasmonate ZIM Domain (JAZ) proteins, which repress the transcription factor MYC2 (Q39204) that binds to cis-acting elements of jasmonate response genes.

Properties: CUL2 is rigid and elongated and functions as a scaffold in the complex. ASK3 binds to the N-terminal Cullin repeat region 1 of CUL2 (CR1) and acts as an adapter recruiting the F-box protein COI1 which binds jasmonate and the substrate JAZ proteins. RBX1A binds to the C-terminal cullin-homology domain of CUL2 (CH) and recruits the E2 enzyme. N-terminal tri-helical F-box motif of COI1 binds to ASK3 via its C-terminal horseshoe-shaped solenoid domain formed by 18 tandem leucine-rich repeats (LRR). The top surface of the COI1 LRR domain has three long intra-repeat loops (loop-2, loop-12 and loop-14) that are involved in hormone and polypeptide substrate binding. The short Glu200-Val220 sequence of JAZ family protein TIFY10A (Q9LMA8) functions as the JAZ1 degron. Inositol pentakisphosphate functions as a cofactor of COI1 and potentiates jasmonate perception by the complex.

Gene Ontology: jasmonic acid mediated signaling pathway (GO:0009867); response to jasmonic acid (GO:0009753); SCF ubiquitin ligase complex (GO:0019005)